LOC514433 protein (gene LOC514433, UniProt A8KC74, BMDBP02414)

Organism: Bos taurus
Type: enzyme
General function: Carbohydrate transport and metabolism

Associated metabolites:
Zinc